docosahexaenoate biosynthesis IV (4-desaturase, mammals)
Source: HumanCyc, through Pathway Commons. Organism: Homo sapiens.
Genes (4): ELOVL2, ELOVL5, FADS2, HSD17B12
Small molecules (11): (2E,7Z,10Z,13Z,16Z,19Z)-docosahexaenoyl-CoA(4-); (3R,7Z,10Z,13Z,16Z,19Z)-3-hydroxydocosapentaenoyl-CoA(4-); (4Z,7Z,10Z,13Z,16Z,19Z)-docosahexaenoyl-CoA(4-); (5Z,8Z,11Z,14Z,17Z)-icosapentaenoyl-CoA(4-); (7Z,10Z,13Z,16Z,19Z)-3-oxodocosapentaenoyl-CoA(4-); (7Z,10Z,13Z,16Z,19Z)-docosapentaenoyl-CoA(4-); acceptor; coenzyme A(4-); glycerolipid; hydrogen donor; malonyl-CoA(5-)
The pairs below are inferred automatically from reactions and complexes. Any citations are for those, not for the pair itself.

Network:
- ELOVL2 catalyses a step that precedes the step catalysed by HSD17B12 [PMID 12371743, 12482854].
- ELOVL5 catalyses a step that precedes the step catalysed by HSD17B12 [PMID 10970790, 12482854].
- malonyl-CoA(5-) is consumed under control of ELOVL2 [PMID 1834642, 5411545, 8609415, 8832760, 9704073, 9732298 and 11 more]; ELOVL5 [PMID 8609415, 8832760, 9732298, 10899997, 10970790, 12323085 and 8 more].
- (5Z,8Z,11Z,14Z,17Z)-icosapentaenoyl-CoA(4-) is consumed under control of ELOVL2 [PMID 12371743]; ELOVL5 [PMID 10970790].
- (7Z,10Z,13Z,16Z,19Z)-3-oxodocosapentaenoyl-CoA(4-) is consumed under control of HSD17B12 [PMID 12482854].
- (7Z,10Z,13Z,16Z,19Z)-docosapentaenoyl-CoA(4-) is consumed under control of FADS2 [PMID 26065859].
- hydrogen donor is used to produce acceptor [PMID 3107223, 3931955, 6406469, 9378846, 10027795, 11050152 and 4 more]; (7Z,10Z,13Z,16Z,19Z)-docosapentaenoyl-CoA(4-).
- Each of glycerolipid, (4Z,7Z,10Z,13Z,16Z,19Z)-docosahexaenoyl-CoA(4-) is used to produce coenzyme A(4-).
- malonyl-CoA(5-) is used to produce coenzyme A(4-) [PMID 1735445, 1834642, 1988962, 2355017, 2669958, 5411545 and 31 more]; (7Z,10Z,13Z,16Z,19Z)-3-oxodocosapentaenoyl-CoA(4-).
- (5Z,8Z,11Z,14Z,17Z)-icosapentaenoyl-CoA(4-) is used to produce (7Z,10Z,13Z,16Z,19Z)-3-oxodocosapentaenoyl-CoA(4-), coenzyme A(4-).
- (7Z,10Z,13Z,16Z,19Z)-3-oxodocosapentaenoyl-CoA(4-) is used to produce (3R,7Z,10Z,13Z,16Z,19Z)-3-hydroxydocosapentaenoyl-CoA(4-).
- (7Z,10Z,13Z,16Z,19Z)-docosapentaenoyl-CoA(4-) is used to produce (4Z,7Z,10Z,13Z,16Z,19Z)-docosahexaenoyl-CoA(4-).
- (3R,7Z,10Z,13Z,16Z,19Z)-3-hydroxydocosapentaenoyl-CoA(4-) is used to produce (2E,7Z,10Z,13Z,16Z,19Z)-docosahexaenoyl-CoA(4-).
- (2E,7Z,10Z,13Z,16Z,19Z)-docosahexaenoyl-CoA(4-) is used to produce (7Z,10Z,13Z,16Z,19Z)-docosapentaenoyl-CoA(4-), acceptor.
- ELOVL2 controls production of coenzyme A(4-) [PMID 1834642, 5411545, 8609415, 8832760, 9704073, 9732298 and 11 more]; (7Z,10Z,13Z,16Z,19Z)-3-oxodocosapentaenoyl-CoA(4-) [PMID 12371743].
- ELOVL5 controls production of coenzyme A(4-) [PMID 8609415, 8832760, 9732298, 10899997, 10970790, 12323085 and 8 more]; (7Z,10Z,13Z,16Z,19Z)-3-oxodocosapentaenoyl-CoA(4-) [PMID 10970790].
- FADS2 controls production of (4Z,7Z,10Z,13Z,16Z,19Z)-docosahexaenoyl-CoA(4-) [PMID 26065859].
- HSD17B12 controls production of (3R,7Z,10Z,13Z,16Z,19Z)-3-hydroxydocosapentaenoyl-CoA(4-) [PMID 12482854].
- hydrogen donor reacts with (2E,7Z,10Z,13Z,16Z,19Z)-docosahexaenoyl-CoA(4-).
- glycerolipid reacts with (4Z,7Z,10Z,13Z,16Z,19Z)-docosahexaenoyl-CoA(4-).
- malonyl-CoA(5-) reacts with (5Z,8Z,11Z,14Z,17Z)-icosapentaenoyl-CoA(4-).